Organism: Chlamydia trachomatis serovar L2 (strain ATCC VR-902B / DSM 19102 / 434/Bu)

Member: Queuine tRNA-ribosyltransferase, gene tgt (CTL0445), UniProt B0B9U3, EC 2.4.2.29
  7-aminomethyl-7-carbaguanine + guanosine(34) in tRNA = 7-aminomethyl-7-carbaguanosine(34) in tRNA + guanine [RHEA:24104]
  Cofactors: Zn(2+)
  Function: Catalyzes the base-exchange of a guanine (G) residue with the queuine precursor 7-aminomethyl-7-deazaguanine (PreQ1) at position 34 (anticodon wobble position) in tRNAs with GU(N) anticodons (tRNA-Asp, -Asn, -His and -Tyr). Catalysis occurs through a double-displacement mechanism. The nucleophile active site attacks the C1' of nucleotide 34 to detach the guanine base from the RNA, forming a covalent enzyme-RNA intermediate. The proton acceptor active site deprotonates the incoming PreQ1, allowing a nucleophilic attack on the C1' of the ribose to form the product. After dissociation, two additional enzymatic reactions on the tRNA convert PreQ1 to queuine (Q), resulting in the hypermodified nucleoside queuosine (7-(((4,5-cis-dihydroxy-2-cyclopenten-1-yl)amino)methyl)-7-deazaguanosine).
  Evidence for the pathway: by sequence model

Pathway: tRNA-queuosine biosynthesis (trna modification) in Chlamydia trachomatis serovar L2 (strain ATCC VR-902B / DSM 19102 / 434/Bu).
